AXL: pathway-derived functional interactions
Reactome functional interaction network. Organism: Homo sapiens.

- AXL is acted on by [expression control] FOS, NR3C1.
- AXL is functionally linked, without direction, to [same complex, shared input] KDR, PIK3CA, PIK3CB, PIK3R1, PIK3R2, SH2D2A, SRC, VEGFA.